MNXR195352: mRNA guanylyltransferase

Reaction: 5'-pppRNA (MNXM1137443) + Enzyme-GMP complex (MNXM1137638) = Enzyme-GMP-RNA complex (MNXM1137637)
Not balanced or not checked.
EC numbers: 2.7.7.50 (mRNA guanylyltransferase)

The same reaction in each source database:
- SABIO-RK 16000: 5'-pppRNA + Enzyme-GMP complex = Enzyme-GMP-RNA complex
